9-aminophenanthrene
Danio rerio, Comparative Toxicogenomics Database, MeSH C041014

9-aminophenanthrene results in increased expression of mRNA:
- cyp1a (PMID 28186253)

Interactions in context:
- 9-aminophenanthrene binds to and results in increased activity of AHR1A protein (PMID 28186253)
- 9-aminophenanthrene binds to and results in increased activity of AHR1B protein (PMID 28186253)
- 9-aminophenanthrene binds to and results in increased activity of AHR2 protein (PMID 28186253)

Effects on cell and tissue processes:
- 9-aminophenanthrene affects chemosensory behavior, in Embryo, Nonmammalian (PMID 29094189)
- [9-aminophenanthrene affects larval behavior] which affects chemosensory behavior (PMID 29094189)
- 9-aminophenanthrene affects embryo development, in Embryo, Nonmammalian (PMID 29094189)
- 9-aminophenanthrene affects larval behavior (PMID 29094189)
- [9-aminophenanthrene affects larval behavior] which affects optomotor response (PMID 29094189)
- 9-aminophenanthrene affects larval development, in Body Regions (PMID 29094189)
- [9-aminophenanthrene affects larval development] which affects pericardium development, in Body Regions (PMID 29094189)
- 9-aminophenanthrene affects optomotor response, in Embryo, Nonmammalian (PMID 29094189)
- 9-aminophenanthrene affects regulation of embryonic development, in Embryo, Nonmammalian (PMID 28186253)
